SNCB: innate immunity interactions
Curated in InnateDB. Organism: Homo sapiens.

- GRK5 phosphorylates SNCB (phosphorylation reaction; SNCB as enzyme target, GRK5 as enzyme). protein kinase assay, PMID 10852916